# IL12B
Organism: Homo sapiens
Identifier: P29460
Protein name: Interleukin-12 subunit beta

Regulation collected from pathway and interaction resources:
- IL12A (Interleukin-12 subunit alpha) activates IL12B [DIP, HINT, HPRD, InnateDB, IntAct, Lit-BM-17, SIGNOR, SPIKE, Wang; PMID 10779781, 7527811, 10899108, 20691190, 8943050, 17145710]
- RELA (Transcription factor p65) activates IL12B [HINT, Wang; PMID 12820969, 19122653, 20876114]
- IRF5 (Interferon regulatory factor 5) activates IL12B [InnateDB, Wang; PMID 21240265]
- Signalling regulators without a cited paper, each activates IL12B: FOS, IL1B, JUN, NFKB1, NOS2 [Wang]; NFKB1+RELA [KEGG-MEDICUS]
- Signalling regulators without a cited paper, each inhibits IL12B: IL4 [Wang]
- NFKB1 complex represses transcription of IL12B [CytReg, DoRothEA-A, ExTRI, NTNU.Curated, TRRUST; PMID 10657616, 10940886, 11058167, 11509602, 11792125, 12077291, 12517966, 12820969, 14688340, 14976188, 15251981, 15270850, 16166378, 17579043, 17635610, 17924060, 17982049, 18690006, 19122653, 19179414, 19299558, 19624579, 20121399, 20221401, 20876114, 22427889, 24012417, 7565674, 9234715, 9464836, 9497375, 9808189]
- NFKB1+NFKB2 complex represses transcription of IL12B [CytReg, DoRothEA-A, ExTRI, NTNU.Curated, TRRUST; PMID 10657616, 10940886, 11058167, 11509602, 11792125, 12077291, 12517966, 12820969, 14688340, 14976188, 15251981, 15270850, 16166378, 17579043, 17635610, 17924060, 17982049, 18690006, 19122653, 19179414, 19299558, 19624579, 20121399, 20221401, 20876114, 22427889, 24012417, 7565674, 9234715, 9464836, 9497375, 9808189]
- NFKB1+REL complex represses transcription of IL12B [CytReg, DoRothEA-A, ExTRI, NTNU.Curated, TRRUST; PMID 10657616, 10940886, 11058167, 11509602, 11792125, 12077291, 12517966, 12820969, 14688340, 14976188, 15251981, 15270850, 16166378, 17579043, 17635610, 17924060, 17982049, 18690006, 19122653, 19179414, 19299558, 19624579, 20121399, 20221401, 20876114, 22427889, 24012417, 7565674, 9234715, 9464836, 9497375, 9808189]
- NFKB1+RELA complex inhibits (majority of sources) or activates IL12B [CytReg, DoRothEA-A, ExTRI, KEGG-MEDICUS, NTNU.Curated, TRRUST; PMID 10657616, 10940886, 11058167, 11509602, 11792125, 12077291, 12517966, 12820969, 14688340, 14976188, 15251981, 15270850, 16166378, 17579043, 17635610, 17924060, 17982049, 18690006, 19122653, 19179414, 19299558, 19624579, 20121399, 20221401, 20876114, 22427889, 24012417, 7565674, 9234715, 9464836, 9497375, 9808189]
- NFKB1+RELB complex represses transcription of IL12B [CytReg, DoRothEA-A, ExTRI, NTNU.Curated, TRRUST; PMID 10657616, 10940886, 11058167, 11509602, 11792125, 12077291, 12517966, 12820969, 14688340, 14976188, 15251981, 15270850, 16166378, 17579043, 17635610, 17924060, 17982049, 18690006, 19122653, 19179414, 19299558, 19624579, 20121399, 20221401, 20876114, 22427889, 24012417, 7565674, 9234715, 9464836, 9497375, 9808189]
- NFKB2 complex represses transcription of IL12B [CytReg, DoRothEA-A, ExTRI, NTNU.Curated, TRRUST; PMID 10657616, 10940886, 11058167, 11509602, 11792125, 12077291, 12517966, 12820969, 14688340, 14976188, 15251981, 15270850, 16166378, 17579043, 17635610, 17924060, 17982049, 18690006, 19122653, 19179414, 19299558, 19624579, 20121399, 20221401, 20876114, 22427889, 24012417, 7565674, 9234715, 9464836, 9497375, 9808189]
- NFKB2+REL complex represses transcription of IL12B [CytReg, DoRothEA-A, ExTRI, NTNU.Curated, TRRUST; PMID 10657616, 10940886, 11058167, 11509602, 11792125, 12077291, 12517966, 12820969, 14688340, 14976188, 15251981, 15270850, 16166378, 17579043, 17635610, 17924060, 17982049, 18690006, 19122653, 19179414, 19299558, 19624579, 20121399, 20221401, 20876114, 22427889, 24012417, 7565674, 9234715, 9464836, 9497375, 9808189]
- NFKB2+RELA complex represses transcription of IL12B [CytReg, DoRothEA-A, ExTRI, NTNU.Curated, TRRUST; PMID 10657616, 10940886, 11058167, 11509602, 11792125, 12077291, 12517966, 12820969, 14688340, 14976188, 15251981, 15270850, 16166378, 17579043, 17635610, 17924060, 17982049, 18690006, 19122653, 19179414, 19299558, 19624579, 20121399, 20221401, 20876114, 22427889, 24012417, 7565674, 9234715, 9464836, 9497375, 9808189]
- NFKB2+RELB complex represses transcription of IL12B [CytReg, DoRothEA-A, ExTRI, NTNU.Curated, TRRUST; PMID 10657616, 10940886, 11058167, 11509602, 11792125, 12077291, 12517966, 12820969, 14688340, 14976188, 15251981, 15270850, 16166378, 17579043, 17635610, 17924060, 17982049, 18690006, 19122653, 19179414, 19299558, 19624579, 20121399, 20221401, 20876114, 22427889, 24012417, 7565674, 9234715, 9464836, 9497375, 9808189]
- REL complex represses transcription of IL12B [CytReg, DoRothEA-A, ExTRI, NTNU.Curated, TRRUST; PMID 10657616, 10940886, 11058167, 11509602, 11792125, 12077291, 12517966, 12820969, 14688340, 14976188, 15251981, 15270850, 16166378, 17579043, 17635610, 17924060, 17982049, 18690006, 19122653, 19179414, 19299558, 19624579, 20121399, 20221401, 20876114, 22427889, 24012417, 7565674, 9234715, 9464836, 9497375, 9808189]
- RELA complex represses transcription of IL12B [CytReg, DoRothEA-A, ExTRI, NTNU.Curated, TRRUST; PMID 10657616, 10940886, 11058167, 11509602, 11792125, 12077291, 12517966, 12820969, 14688340, 14976188, 15251981, 15270850, 16166378, 17579043, 17635610, 17924060, 17982049, 18690006, 19122653, 19179414, 19299558, 19624579, 20121399, 20221401, 20876114, 22427889, 24012417, 7565674, 9234715, 9464836, 9497375, 9808189]
- RELA+RELB complex represses transcription of IL12B [CytReg, DoRothEA-A, ExTRI, NTNU.Curated, TRRUST; PMID 10657616, 10940886, 11058167, 11509602, 11792125, 12077291, 12517966, 12820969, 14688340, 14976188, 15251981, 15270850, 16166378, 17579043, 17635610, 17924060, 17982049, 18690006, 19122653, 19179414, 19299558, 19624579, 20121399, 20221401, 20876114, 22427889, 24012417, 7565674, 9234715, 9464836, 9497375, 9808189]
- RELB complex represses transcription of IL12B [CytReg, DoRothEA-A, ExTRI, NTNU.Curated, TRRUST; PMID 10657616, 10940886, 11058167, 11509602, 11792125, 12077291, 12517966, 12820969, 14688340, 14976188, 15251981, 15270850, 16166378, 17579043, 17635610, 17924060, 17982049, 18690006, 19122653, 19179414, 19299558, 19624579, 20121399, 20221401, 20876114, 22427889, 24012417, 7565674, 9234715, 9464836, 9497375, 9808189]
- REL+RELA complex represses transcription of IL12B [CytReg, DoRothEA-A, ExTRI, NTNU.Curated, TRRUST; PMID 10657616, 10940886, 11058167, 11509602, 11792125, 12077291, 12517966, 12820969, 14688340, 14976188, 15251981, 15270850, 16166378, 17579043, 17635610, 17924060, 17982049, 18690006, 19122653, 19179414, 19299558, 19624579, 20121399, 20221401, 20876114, 22427889, 24012417, 7565674, 9234715, 9464836, 9497375, 9808189]
- REL+RELB complex represses transcription of IL12B [CytReg, DoRothEA-A, ExTRI, NTNU.Curated, TRRUST; PMID 10657616, 10940886, 11058167, 11509602, 11792125, 12077291, 12517966, 12820969, 14688340, 14976188, 15251981, 15270850, 16166378, 17579043, 17635610, 17924060, 17982049, 18690006, 19122653, 19179414, 19299558, 19624579, 20121399, 20221401, 20876114, 22427889, 24012417, 7565674, 9234715, 9464836, 9497375, 9808189]
- RELA (Transcription factor p65) inhibits (majority of sources) or activates IL12B [CytReg, ExTRI, IntAct, KEGG, NTNU.Curated, RegNetwork, TRED, TRRUST, DoRothEA confidence A; PMID 10657616, 10940886, 11058167, 11792125, 12077291, 12517966, 12820969, 14688340, 14976188, 15251981, 15270850, 16166378, 17579043, 17635610, 17924060, 17982049, 18690006, 19122653, 19299558, 19624579, 20221401, 20876114, 24012417, 24184907, 7565674, 9464836, 9808189]
- REL (Proto-oncogene c-Rel) represses transcription of IL12B [CytReg, ExTRI, RegNetwork, TRED, TRRUST, DoRothEA confidence A; PMID 10657616, 10940886, 11058167, 12077291, 14976188, 15251981, 15270850, 15482860, 16166378, 16688168, 17291992, 17579043, 17982049, 18523276, 19299558, 20145200, 20876114, 22427889, 25565375, 7565674, 9464836, 9497375, 9808189]
- NFKB1 (Nuclear factor NF-kappa-B p105 subunit) inhibits (majority of sources) or activates IL12B [CytReg, DoRothEA-A, KEGG, PAZAR, RegNetwork, TRED, TRRUST, DoRothEA confidence A; PMID 10657616, 10940886, 11058167, 11792125, 12077291, 14688340, 14976188, 15270850, 16166378, 17579043, 17924060, 17982049, 18690006, 19299558, 22427889, 7565674, 9234715, 9464836, 9497375, 9808189]
- FOSB+JUN complex induces transcription of IL12B [CytReg, ExTRI, GEREDB, TRRUST; PMID 11279072, 14688340, 15187114, 15270850, 19285436, 19893639, 20121399, 20221401, 25567680]
- FOSB+JUNB complex induces transcription of IL12B [CytReg, ExTRI, GEREDB, TRRUST; PMID 11279072, 14688340, 15187114, 15270850, 19285436, 19893639, 20121399, 20221401, 25567680]
- FOSB+JUND complex induces transcription of IL12B [CytReg, ExTRI, GEREDB, TRRUST; PMID 11279072, 14688340, 15187114, 15270850, 19285436, 19893639, 20121399, 20221401, 25567680]
- FOSL1+JUN complex induces transcription of IL12B [CytReg, ExTRI, GEREDB, TRRUST; PMID 11279072, 14688340, 15187114, 15270850, 19285436, 19893639, 20121399, 20221401, 25567680]
- FOSL1+JUNB complex induces transcription of IL12B [CytReg, ExTRI, GEREDB, TRRUST; PMID 11279072, 14688340, 15187114, 15270850, 19285436, 19893639, 20121399, 20221401, 25567680]
- FOSL1+JUND complex induces transcription of IL12B [CytReg, ExTRI, GEREDB, TRRUST; PMID 11279072, 14688340, 15187114, 15270850, 19285436, 19893639, 20121399, 20221401, 25567680]
- FOSL2+JUN complex induces transcription of IL12B [CytReg, ExTRI, GEREDB, TRRUST; PMID 11279072, 14688340, 15187114, 15270850, 19285436, 19893639, 20121399, 20221401, 25567680]
- FOSL2+JUNB complex induces transcription of IL12B [CytReg, ExTRI, GEREDB, TRRUST; PMID 11279072, 14688340, 15187114, 15270850, 19285436, 19893639, 20121399, 20221401, 25567680]
- FOSL2+JUND complex induces transcription of IL12B [CytReg, ExTRI, GEREDB, TRRUST; PMID 11279072, 14688340, 15187114, 15270850, 19285436, 19893639, 20121399, 20221401, 25567680]
- FOS+JUN complex induces transcription of IL12B [CytReg, ExTRI, GEREDB, TRRUST; PMID 11279072, 14688340, 15187114, 15270850, 19285436, 19893639, 20121399, 20221401, 25567680]
- FOS+JUNB complex induces transcription of IL12B [CytReg, ExTRI, GEREDB, TRRUST; PMID 11279072, 14688340, 15187114, 15270850, 19285436, 19893639, 20121399, 20221401, 25567680]
- FOS+JUND complex induces transcription of IL12B [CytReg, ExTRI, GEREDB, TRRUST; PMID 11279072, 14688340, 15187114, 15270850, 19285436, 19893639, 20121399, 20221401, 25567680]
- JUN complex induces transcription of IL12B [CytReg, ExTRI, GEREDB, TRRUST; PMID 11279072, 14688340, 15187114, 15270850, 19285436, 19893639, 20121399, 20221401, 25567680]
- JUNB complex induces transcription of IL12B [CytReg, ExTRI, GEREDB, TRRUST; PMID 11279072, 14688340, 15187114, 15270850, 19285436, 19893639, 20121399, 20221401, 25567680]
- JUNB+JUND complex induces transcription of IL12B [CytReg, ExTRI, GEREDB, TRRUST; PMID 11279072, 14688340, 15187114, 15270850, 19285436, 19893639, 20121399, 20221401, 25567680]
- JUND complex induces transcription of IL12B [CytReg, ExTRI, GEREDB, TRRUST; PMID 11279072, 14688340, 15187114, 15270850, 19285436, 19893639, 20121399, 20221401, 25567680]
- JUN+JUNB complex induces transcription of IL12B [CytReg, ExTRI, GEREDB, TRRUST; PMID 11279072, 14688340, 15187114, 15270850, 19285436, 19893639, 20121399, 20221401, 25567680]
- JUN+JUND complex induces transcription of IL12B [CytReg, ExTRI, GEREDB, TRRUST; PMID 11279072, 14688340, 15187114, 15270850, 19285436, 19893639, 20121399, 20221401, 25567680]
- IRF8 (Interferon regulatory factor 8) represses transcription of IL12B [CytReg, ExTRI; PMID 10861061, 12393459, 12417340, 12876285, 15837792, 18055870, 19487420, 19893639]
- IRF1 (Interferon regulatory factor 1) represses transcription of IL12B [CytReg, ExTRI, KEGG, NTNU.Curated, TRRUST, DoRothEA confidence A; PMID 10657616, 10861061, 12417340, 12517966, 17635610, 17924060, 24012417]
- IRF5 (Interferon regulatory factor 5) represses transcription of IL12B [CytReg, ExTRI, GEREDB, GOA; PMID 15665823, 16824573, 19430534, 22412986, 22610141, 24532789]
- ETS2 (Protein C-ets-2) induces transcription of IL12B [DoRothEA-A, ExTRI, GEREDB, PAZAR, RegNetwork, TRED, TRRUST, DoRothEA confidence A; PMID 10657616, 16518544, 8958954, 9234715, 9497375]
- FOS (Protein c-Fos) induces transcription of IL12B [CytReg, ExTRI, JASPAR, KEGG, PAZAR, RegNetwork, TRED, DoRothEA confidence A; PMID 14688340, 15187114, 15270850, 19285436, 25567680]
- JUN (Transcription factor Jun) induces transcription of IL12B [CytReg, ExTRI, GEREDB, HOCOMOCO, KEGG, RegNetwork, TRED, TRRUST, DoRothEA confidence A; PMID 11279072, 14688340, 15187114, 15270850, 25567680]
- ATF3 (Cyclic AMP-dependent transcription factor ATF-3) represses transcription of IL12B [CytReg, GEREDB; PMID 16688168, 17785797, 24317040, 26416280]
- SP1 (Transcription factor Sp1) induces transcription of IL12B [CytReg, DoRothEA-A, ExTRI, HTRI, HTRIdb, RegNetwork, TRED, DoRothEA confidence A; PMID 15270850, 16518544, 19134014, 20121399]
- CEBPB (CCAAT/enhancer-binding protein beta) induces transcription of IL12B [CytReg, ExTRI, IntAct, NTNU.Curated, RegNetwork, TRED, DoRothEA confidence A; PMID 11279072, 11509602, 24012417]
- SPI1 (Transcription factor PU.1) induces transcription of IL12B [CytReg, ExTRI, RegNetwork, TRED, TRRUST, DoRothEA confidence A; PMID 11254706, 11449355, 25567680]
- NFKB2 (Nuclear factor NF-kappa-B p100 subunit) represses transcription of IL12B [CytReg; PMID 17579043, 17982049]
- RELB (Transcription factor RelB) induces transcription of IL12B [CytReg; PMID 12820969, 19122653]
- STAT1 (Signal transducer and activator of transcription 1-alpha/beta) induces transcription of IL12B [CytReg, KEGG, PAZAR, SIGNOR, DoRothEA confidence A; PMID 19029990, 24012417]
- AHR (Aryl hydrocarbon receptor) represses transcription of IL12B [CytReg; PMID 19703987]
- AR (Androgen receptor) regulates transcription of IL12B [HTRIdb; PMID 20610535]
- EP300 (Histone acetyltransferase p300) induces transcription of IL12B [TRRUST; PMID 15482860]
- ETV6 (Transcription factor ETV6) represses transcription of IL12B [CytReg; PMID 19299558]
- FOXP3 (Forkhead box protein P3) regulates transcription of IL12B [HTRIdb; PMID 20554955]
- IRF4 (Interferon regulatory factor 4) represses transcription of IL12B [CytReg; PMID 12876285]
- IRF7 (Interferon regulatory factor 7) represses transcription of IL12B [CytReg; PMID 16824573]
- JUNB (Transcription factor JunB) induces transcription of IL12B [CytReg, GEREDB; PMID 20221401]
- KLF1 (Krueppel-like factor 1) induces transcription of IL12B [CytReg, ExTRI, GEREDB, TRRUST, DoRothEA confidence D; PMID 14976188]
- KLF10 (Krueppel-like factor 10) represses transcription of IL12B [ExTRI, NTNU.Curated; PMID 23065757]
- MAFK (Transcription factor MafK) induces transcription of IL12B [CytReg; PMID 25567680]
- NFATC1 (Nuclear factor of activated T-cells, cytoplasmic 1) represses transcription of IL12B [CytReg, TFactS; PMID 12876285]
- NFATC2 (Nuclear factor of activated T-cells, cytoplasmic 2) represses transcription of IL12B [CytReg; PMID 12876285]
- NFATC4 (Nuclear factor of activated T-cells, cytoplasmic 4) represses transcription of IL12B [CytReg; PMID 12876285]
- NFIL3 (Nuclear factor interleukin-3-regulated protein) represses transcription of IL12B [CytReg, ExTRI; PMID 21383239]
- RXRA (Retinoic acid receptor RXR-alpha) induces transcription of IL12B [CytReg, IntAct, DoRothEA confidence D; PMID 21310195]
- SP3 (Transcription factor Sp3) induces transcription of IL12B [CytReg, RegNetwork, TRED, DoRothEA confidence D; PMID 15270850]
- STAT3 (Signal transducer and activator of transcription 3) represses transcription of IL12B [CytReg, ExTRI, NTNU.Curated; PMID 15251981]
- VDR (Vitamin D3 receptor) activates (majority of sources) or inhibits IL12B [CytReg, ExTRI, IntAct, TRRUST, DoRothEA confidence A; PMID 21310195]
- Transcription factors without a cited paper, each regulates transcription of IL12B: CEBPA, ETS1 [PAZAR, RegNetwork, TRED, DoRothEA confidence A]
- Binding partners, no direction known: IL12B [DIP, HINT, HPRD, InnateDB; PMID 7527811, 18680750, 28871249, 29287995]; IL23A [HINT, InnateDB, IntAct, SPIKE, Wang; PMID 11114383, 12023369, 18680750, 18708069, 22325775, 25354530, 28871249, 29287995, 29997244, 32479512, 33606986, 38287195]

Intercellular roles and location: extracellular, intracellular, ligand, secreted, transmembrane